Organism: Bos taurus
Type: enzyme
General function: Involved in alpha2-adrenergic receptor activity
Specific function: Alpha-2 adrenergic receptors mediate the catecholamine-induced inhibition of adenylate cyclase through the action of G proteins. Component of the ATAC complex, a complex with histone acetyltransferase activity on histones H3 and H4 (By similarity).

## Associated metabolites
Adenosine monophosphate

Protein: Alpha-2A adrenergic receptor (gene ADRA2A, UniProt Q28838, BMDBP01817)